References for The Transmembrane Protein 204 (TMEM204) Family (TC 8.A.130)

Kearsey, J., S. Petit, C. De Oliveira, and F. Schweighoffer. (2004). A novel four transmembrane spanning protein, CLP24. A hypoxically regulated cell junction protein. Eur J Biochem 271: 2584-2592.